Curated chemical-gene interactions, Comparative Toxicogenomics Database
Organism: organism not stated

Interactions in context:
- the compound binds to and results in decreased activity of [CHRNA4 protein binds to CHRNB2 protein] (PMID 18448488)

Compound: Lobeline (MeSH D008120)
